zearalenol
Anolis carolinensis, Comparative Toxicogenomics Database, MeSH C029659

Zearalenol binds to protein:
- ESR1 (PMID 11162928)
